Reaction: 1,2-Diacyl-sn-glycerol(14:0/16:2(9Z,12Z)) (MNXM1091500) + Digalactosyl-diacylglycerol(20:5(5Z,8Z,11Z,14Z,17Z)/16:3(6Z,9Z,12Z)) (MNXM1092847) = 1,2-Diacyl-3-O-galactosyl-sn-glycerol(14:0/16:2(9Z,12Z)) (MNXM1093364) + 1,2-Diacyl-3-O-galactosyl-sn-glycerol(20:5(5Z,8Z,11Z,14Z,17Z)/16:3(6Z,9Z,12Z)) (MNXM1093380)
Not balanced or not checked.

The same reaction in each source database:
- BiGG: Digalactosyl-diacylglycerol(20:5(5Z,8Z,11Z,14Z,17Z)/16:3(6Z,9Z,12Z)) + 1,2-Diacyl-sn-glycerol(14:0/16:2(9Z,12Z)) = 1,2-Diacyl-3-O-galactosyl-sn-glycerol(14:0/16:2(9Z,12Z)) + 1,2-Diacyl-3-O-galactosyl-sn-glycerol(20:5(5Z,8Z,11Z,14Z,17Z)/16:3(6Z,9Z,12Z))

Names: Galactolipid galactosyltransferase(20:5(5Z,8Z,11Z,14Z,17Z)/16:3(6Z,9Z,12Z))

Source identifiers: BiGG GGGT_EPA_HDTE_9_h
MetaNetX MNXR157624
